Organism: Homo sapiens
Source: CORUM
Cell line: blood cell
Purification: affinity chromatography technology; coimmunoprecipitation
Reference: PMID 10037797

Subunits (4):
- CD47 (CD47 molecule): Leukocyte surface antigen CD47
- FCER2 (Fc epsilon receptor II): Low affinity immunoglobulin epsilon Fc receptor
- ITGAV (integrin subunit alpha V): Integrin alpha-V
- ITGB3 (integrin subunit beta 3): Integrin beta-3

Complex: ITGAV-ITGB3-CD47-FCER2 complex
Alpha(v)beta3-CD47 mediates proinflammatory cytokine synthesis via interaction with CD23.
Functions: protein binding; inflammatory response
